PIK3R6, phosphoinositide-3-kinase, regulatory subunit 6 (Macaca mulatta)
============================================================

Lipid-related gene in the LIPID MAPS Proteome Database (LMP014572). Gene ID 722023.

Alternate names: phosphoinositide-3-kinase, regulatory subunit 6;
Map Location: chromosome:16